MNXR140669: S-adenosyl-L-methionine:demethylgadusol 2-O-methyltransferase

Reaction: S-adenosyl-L-homocysteine + gadusol + H(+) = S-adenosyl-L-methionine + demethylgadusol
Mass and charge balanced.
Compounds:
- S-adenosyl-L-homocysteine (MNXM1102167; chebi:57856), C14H20N6O5S, charge 0, SMILES NC1=NC=NC2=C1N=CN2[C@@H]1O[C@H](CSCC[C@H]([NH3+])C(=O)[O-])[C@@H](O)[C@H]1O
- gadusol (MNXM167762; chebi:228248), C8H11O6, charge -1, SMILES COC1=C([O-])[C@H](O)[C@](O)(CO)CC1=O
- H(+) (MNXM1; mnx:PROTON), H, charge 1, SMILES [H+]
- S-adenosyl-L-methionine (MNXM1363767; chebi:59789), C15H23N6O5S, charge 1, SMILES C[S+](CC[C@H]([NH3+])C(=O)[O-])C[C@H]1O[C@@H](N2C=NC3=C2N=CN=C3N)[C@H](O)[C@@H]1O
- demethylgadusol (MNXM164730; chebi:228249), C7H9O6, charge -1, SMILES O=C1C[C@@](O)(CO)[C@@H](O)C([O-])=C1O
EC numbers: 2.1.1.391 (demethylgadusol O-methyltransferase); 2.1.1.M22; 2.1.1.ig

The same reaction in each source database:
- KEGG R13236 (S-adenosyl-L-methionine:demethylgadusol 2-O-methyltransferase): S-Adenosyl-L-methionine + Demethylgadusol <=> S-Adenosyl-L-homocysteine + Gadusol
- MetaCyc RXN-17375: S-adenosyl-L-methionine + desmethyl gadusol => S-adenosyl-L-homocysteine + gadusol + H+
- Rhea 78171: demethylgadusol + S-adenosyl-L-methionine = gadusol + S-adenosyl-L-homocysteine + H(+)
- ModelSEED rxn45663: S-Adenosyl-L-methionine + 1,4,5-trihydroxy-5-hydroxymethyl-cyclohex-1-en-3-one = S-Adenosyl-homocysteine + H+ + (4R,5R)-3,4,5-trihydroxy-5-(hydroxymethyl)-2-methoxycyclohex-2-en-1-one
